SCRIB-LGL2 complex

Organism: Homo sapiens

Subunits:
Lethal(2) giant larvae protein homolog 2 (LLGL2, UniProt Q6P1M3). Part of a complex with GPSM2/LGN, PRKCI/aPKC and PARD6B/Par-6, which may ensure the correct organization and orientation of bipolar spindles for normal cell division. This complex plays roles in the initial phase of the establishment of epithelial cell polarity
Protein scribble homolog (SCRIB, UniProt Q14160). Scaffold protein involved in different aspects of polarized cells differentiation regulating epithelial and neuronal morphogenesis. Most probably functions in the establishment of apico-basal cell polarity. May function in cell proliferation regulating progression from G1 to S phase and as a positive regulator of apoptosis for instance during acinar morphogenesis of the mammary epithelium. May also function in cell migration and adhesion and hence regulate cell invasion through MAPK signaling. May play a role in exocytosis and in the targeting synaptic vesicles to synapses. Functions as an activator of Rac GTPase activity.